Cybb: innate immunity interactions
Curated in InnateDB. Organism: Mus musculus.

- Complex of 3 interactors (physical association). anti bait coimmunoprecipitation, macrophage, ascites, PMID 22423966
- Complex of 3 interactors (physical association). anti tag coimmunoprecipitation, macrophage, ascites, PMID 21551061
- Complex of 3 interactors (physical association). pull down, PMID 21551061; anti tag coimmunoprecipitation, macrophage, ascites, PMID 21551061
- Complex of 5 interactors (physical association). anti tag coimmunoprecipitation, macrophage, ascites, PMID 22423966
- Cybb interacts with Irf8 (physical association; Cybb dna). chromatin immunoprecipitation array, macrophage, ascites, PMID 21731497
- Cybb interacts with Tlr2 (physical association). coimmunoprecipitation, macrophage, ascites, PMID 19265148